microRNA: hsa-miR-23b-5p
Species: Homo sapiens
Database: miRTarBase
Content: experimentally tested microRNA to target interactions; genes are those of the organism named

Repressed targets with strong evidence (7):
- MCL1 (MCL1 apoptosis regulator, BCL2 family member): Luciferase reporter assay, Western blotting, qRT-PCR, Flow cytometry; PMID 32281274
- PRODH (proline dehydrogenase 1): Luciferase reporter assay, qRT-PCR, Western blot (site CTGCCAAGGCCAGCCCACACAGCCCGAGCCCC); PMID 20562915
- SMAD3 (SMAD family member 3): Immunohistochemistry, Luciferase reporter assay, qRT-PCR, Western blot; PMID 26153982
- TGFB2 (transforming growth factor beta 2): Luciferase reporter assay; PMID 27388239
- TGFBR2 (transforming growth factor beta receptor 2): Luciferase reporter assay; PMID 27388239
- TLR4 (toll like receptor 4): Luciferase reporter assay, qRT-PCR, Western blotting (site TACCCAAGGAACTGA); PMID 34110366
- TMEM127 (transmembrane protein 127): Luciferase reporter assay, Western blotting, qRT-PCR (site GGGGCCTTCTCGTGGAACCCACCACCCT); PMID 35941331

Weak evidence from CLASH, PMID 23622248 (2):
- EIF4B (eukaryotic translation initiation factor 4B)
- SPEN (spen family transcriptional repressor)

Weak evidence from HITS-CLIP, PMID 19536157 (11):
CAMK2N2, CDT1, CYP20A1, DSTYK, HSD11B1L, MSH3, NIPAL2, PIAS2, POLR2E, TRUB2, WDR37

Weak evidence from HITS-CLIP, PMID 23313552 (13):
- ANGPTL3 (angiopoietin like 3)
- C20orf144 (chromosome 20 open reading frame 144)
- CFAP107 (cilia and flagella associated protein 107)
- CNDP1 (carnosine dipeptidase 1)
- FAM151B (family with sequence similarity 151 member B)
- FITM2 (fat storage inducing transmembrane protein 2)
- MOG (myelin oligodendrocyte glycoprotein)
- MTO1 (mitochondrial tRNA translation optimization 1)
- NCKAP1 (NCK associated protein 1)
- PSMB9 (proteasome 20S subunit beta 9)
- SAR1A (secretion associated Ras related GTPase 1A)
- TMEM248 (transmembrane protein 248)
- ZBTB8B (zinc finger and BTB domain containing 8B)

Weak evidence from HITS-CLIP, PMID 23824327 (81):
- ABHD2 (abhydrolase domain containing 2, acylglycerol lipase)
- ADAT1 (adenosine deaminase tRNA specific 1)
- ADK (adenosine kinase)
- AGO3 (argonaute RISC catalytic component 3)
- AGTPBP1 (ATP/GTP binding carboxypeptidase 1)
- ALDH5A1 (aldehyde dehydrogenase 5 family member A1)
- ALG9 (ALG9 alpha-1,2-mannosyltransferase)
- ANKS4B (ankyrin repeat and sterile alpha motif domain containing 4B)
- APTX (aprataxin)
- ARL10 (ARF like GTPase 10)
- AS3MT (arsenite methyltransferase)
- BMPR1A (bone morphogenetic protein receptor type 1A)
- C17orf75 (chromosome 17 open reading frame 75)
- C6orf132 (chromosome 6 open reading frame 132)
- CABP4 (calcium binding protein 4)
- CAVIN4 (caveolae associated protein 4)
- CSNK1E (casein kinase 1 epsilon)
- DHTKD1 (dehydrogenase E1 and transketolase domain containing 1)
- E2F2 (E2F transcription factor 2)
- FAM227A (family with sequence similarity 227 member A)
- FAM229B (family with sequence similarity 229 member B)
- FBXO47 (F-box protein 47)
- FKBP5 (FKBP prolyl isomerase 5)
- FOXO3 (forkhead box O3)
- GDE1 (glycerophosphodiester phosphodiesterase 1)
- GGPS1 (geranylgeranyl diphosphate synthase 1)
- GJD3 (gap junction protein delta 3)
- GSR (glutathione-disulfide reductase)
- HES2 (hes family bHLH transcription factor 2)
- HM13 (histocompatibility minor 13)
- HPSE (heparanase)
- IKZF3 (IKAROS family zinc finger 3)
- LACTB (lactamase beta)
- LINC00632 (long independently transcribed non-coding RNA 632)
- LYRM7 (LYR motif containing 7)
- MED28 (mediator complex subunit 28)
- MED7 (mediator complex subunit 7)
- METTL14 (methyltransferase 14, N6-adenosine-methyltransferase non-catalytic subunit)
- MRE11 (MRE11 double strand break repair nuclease)
- MSANTD3 (Myb/SANT DNA binding domain containing 3)
- NAV2 (neuron navigator 2)
- NEK9 (NIMA related kinase 9)
- NFKBID (NFKB inhibitor delta)
- NT5C2 (5'-nucleotidase, cytosolic II)
- NUP93 (nucleoporin 93)
- OCIAD2 (OCIA domain containing 2)
- OGFOD1 (2-oxoglutarate and iron dependent oxygenase domain containing 1)
- PGBD4 (piggyBac transposable element derived 4)
- PNPLA3 (patatin like domain 3, 1-acylglycerol-3-phosphate O-acyltransferase)
- POC1A (POC1 centriolar protein A)
- PRR11 (proline rich 11)
- PURB (purine rich element binding protein B)
- QTMAN (queuosine-tRNA mannosyltransferase)
- RELCH (RAB11 binding and LisH domain, coiled-coil and HEAT repeat containing)
- SCRG1 (stimulator of chondrogenesis 1)
- SERPING1 (serpin family G member 1)
- SHROOM4 (shroom family member 4)
- SIRAL2 (SIR2 antiphage like 2)
- SLC10A6 (solute carrier family 10 member 6)
- SLC1A5 (solute carrier family 1 member 5)
- SLC22A3 (solute carrier family 22 member 3)
- SLC4A4 (solute carrier family 4 member 4)
- SMAGP (small cell adhesion glycoprotein)
- SMIM15 (small integral membrane protein 15)
- SNRPD1 (small nuclear ribonucleoprotein D1 polypeptide)
- SP2 (Sp2 transcription factor)
- SSBP2 (single stranded DNA binding protein 2)
- SSR1 (signal sequence receptor subunit 1)
- SVOP (SV2 related protein)
- SYK (spleen associated tyrosine kinase)
- TIMELESS (timeless circadian regulator)
- TRIM65 (tripartite motif containing 65)
- TRPM7 (transient receptor potential cation channel subfamily M member 7)
- TUBD1 (tubulin delta 1)
- UGGT1 (UDP-glucose glycoprotein glucosyltransferase 1)
- USP49 (ubiquitin specific peptidase 49)
- VTA1 (vesicle trafficking 1)
- XRCC2 (X-ray repair cross complementing 2)
- ZNF333 (zinc finger protein 333)
- ZNF347 (zinc finger protein 347)
- ZSCAN2 (zinc finger and SCAN domain containing 2)

Weak evidence from HITS-CLIP, PMID 24906430 (1):
LIMS1

Weak evidence from HITS-CLIP, PMID 27418678 (3):
- CCDC69 (coiled-coil domain containing 69)
- HAUS3 (HAUS augmin like complex subunit 3)
- TSPAN14 (tetraspanin 14)

Weak evidence from PAR-CLIP, PMID 20371350 (3):
H1-6, SKI, SLC35G1

Weak evidence from PAR-CLIP, PMID 21572407 (7):
- DNAJC28 (DnaJ heat shock protein family (Hsp40) member C28)
- C19orf47 (chromosome 19 open reading frame 47)
- LCOR (ligand dependent nuclear receptor corepressor)
- ZBTB24 (zinc finger and BTB domain containing 24)
- RGS17 (regulator of G protein signaling 17)
- SAMD5 (sterile alpha motif domain containing 5)
- CNKSR3 (CNKSR family member 3)

Weak evidence from PAR-CLIP, PMID 22012620 (1):
- GPATCH2L (G-patch domain containing 2 like)

Weak evidence from PAR-CLIP, PMID 23446348 (2):
H2BC26, CHAF1B

Weak evidence from PAR-CLIP, PMID 23592263 (5):
- CHD4 (chromodomain helicase DNA binding protein 4)
- CTNS (cystinosin, lysosomal cystine transporter)
- HDGF (heparin binding growth factor)
- PPM1L (protein phosphatase, Mg2+/Mn2+ dependent 1L)
- WNT7B (Wnt family member 7B)

Weak evidence from PAR-CLIP, PMID 24398324 (1):
- ZNF385A (zinc finger protein 385A)

Weak evidence from PAR-CLIP, PMID 26701625 (7):
AMBRA1 DDR1 FZR1 IFFO2 MIDN SBK1 ZBTB46

Weak evidence from PAR-CLIP, PMID 27292025 (14):
AGO4 AOPEP CFAP68 CLDN16 GJC1 KDSR LMAN2L PEX26 RAB5C RABGAP1L RFC2 SEC22A TXK ZFP14
